Reaction: NADPH + O2 + Vetispiradiene <-> H+ + H2O + NADP+ + Solavetivone (SABIO-RK)

Hyoscyamus muticus: premnaspirodiene oxygenase (EC 1.14.14.151), CYP71D55 (A6YIH8). Source: Functional characterization of premnaspirodiene oxygenase, a cytochrome P450 catalyzing regio- and stereo-specific hydroxylations of diverse sesquiterpene substrates (PMID 17715131).
  Vetispiradiene + NADPH + O2 => Solavetivone + H2O + NADP+ + H+; rate law Michaelis-Menten; recombinant; 30 °C; concentration(unknown compound) 9e-08 M, kcat/Km(Vetispiradiene) 6e+04 M^-1 s^-1, kcat 0.1 ± 0.01 s^-1, Km(Vetispiradiene) 1.7e-06 ± 2e-07 M, concentration(Vetispiradiene) 6e-06 to 6e-05 M, concentration(NADPH) 0.0024 M